Schematic illustrating a model of NA anticancer activity is proposed
Neoalbaconol induces energy depletion and multiple cell death in cancer cells by targeting PDK1-PI3-K/Akt signaling pathway. Q Deng, et al. Cell Death Dis. 2013 Sep;4(9):e804. PMC3789182, F7

A schematic illustrating a model of NA anticancer activity is proposed. NA is suggested to target PDK1 and suppress its downstream Akt, mTOR and HK2 protein targets, resulting in a cellular energy crisis. Even though autophagy, which was induced by stress-activated JNKs, could provide a survival advantage in NA-treated cells, it was unable to prevent apoptotic and necroptotic cell death in response to this energy depletion

Possible Homo sapiens genes, matched automatically to the figure's text: TNF, EGF, IL6, PDK1, HK2, TSC2, TSC1
Possible Mus musculus genes, matched automatically to the figure's text: Tnf, Egf, Il6, Pdk1, Hk2, Tsc2, Tsc1
